Operon: ytrG to ytrF operon
Species: Bacillus subtilis 168
Database: SubtiWiki

Genes in order:
1. ytrG (BSU_30466): unknown
2. ytrA (BSU_30460): transcriptional repressor (GntR family)
3. ytrB (BSU_30450): ABC transporter (ATP-binding protein)
4. ytrC (BSU_30440): ABC transporter (hydrophobic protein, probably channel protein)
5. ytrD (BSU_30430): ABC transporter (hydrophobic protein, probably channel protein)
6. ytrE (BSU_30420): ABC transporter (ATP-binding protein)
7. ytrF (BSU_30410): ABC transporter (membrane protein)

Sigma factor: sigA
Repressed by: ytrA
